Organism: Plasmodium berghei (strain Anka)

Sub-pathway: D-glyceraldehyde 3-phosphate and glycerone phosphate from D-glucose
Step 4 of 4: Fructose-bisphosphate aldolase 2, gene ALDO2, UniProt P49577, EC 4.1.2.13
  beta-D-fructose 1,6-bisphosphate = D-glyceraldehyde 3-phosphate + dihydroxyacetone phosphate [RHEA:14729] PMID:1625704
  Location: Cytoplasm. Membrane; Peripheral membrane protein. Host cell membrane; Peripheral membrane protein
  Evidence for the pathway: curator inference

Sub-pathway: pyruvate from D-glyceraldehyde 3-phosphate
Step 4 of 5: Enolase, gene ENO, UniProt A0A509AQ68, EC 4.2.1.11
  (2R)-2-phosphoglycerate <=> phosphoenolpyruvate + H2O [RHEA:10164]
  Cofactors: Mg(2+)
  Location: Cytoplasm. Nucleus. Cytoplasm, cytoskeleton. Cell surface. Cell membrane; Peripheral membrane protein; Cytoplasmic side. Vacuole
  Function: Glycolytic enzyme that catalyzes the conversion of 2-phosphoglycerate to phosphoenolpyruvate (By similarity). In addition to glycolysis, involved in various processes such as parasite development and invasion (PubMed:21949403, PubMed:24474798). Plays an essential role during ookinete invasion of the mosquito vector midgut by mediating the interaction of the ookinete with the midgut epithelium and, further, by binding to mammalian host plasminogen in the blood meal, whose conversion to active plasmin promotes the invasion process (PubMed:21949403, PubMed:24474798).
  Evidence for the pathway: by similarity

Pathway: glycolysis (carbohydrate degradation) in Plasmodium berghei (strain Anka).
